Target: GluN1
Class: ligand-gated ion channel
Family: Ionotropic glutamate receptors
Genes: human GRIN1; mouse Grin1; rat Grin1

Ligands:
1. Endogenous: D-aspartic acid (agonist, non-selective; human)
2. Endogenous: D-serine (agonist, non-selective; human)
3. Endogenous: L-aspartic acid (agonist, non-selective; human)
4. Endogenous: glycine (agonist, non-selective; human)
5. (+)-HA966 (agonist, partial agonist, non-selective; human)
6. (RS)-(tetrazol-5-yl)glycine (agonist, full agonist, non-selective; human)
7. NMDA (agonist, full agonist, non-selective; human)
8. [3H]glycine (agonist, full agonist, non-selective; human)
9. homoquinolinic acid (agonist, partial agonist, non-selective; human)
10. 5,7-dichlorokynurenic acid (antagonist, selective; human)
11. GV196771A (antagonist, selective; pKi 8.1-8.4; rat; PMID 10780999)
12. L689560 (antagonist, selective; pIC50 8.1; rat; PMID 1534584)
13. L701324 (antagonist, selective; pIC50 8.7; rat; PMID 8182696)
14. [3H]CGP39653 (antagonist, selective; human)
15. [3H]CGP61594 (antagonist, non-selective; human; photoaffinity ligand)
16. [3H]CGS19755 (antagonist, non-selective; human)
17. [3H]CPP (antagonist, selective; human)
18. [3H]L689560 (antagonist, non-selective; human)
19. [3H]MDL105519 (antagonist, non-selective; pKd 8.5; rat; PMID 9721050)
20. [3H]dizocilpine (antagonist, non-selective; human)
21. compound 8 [PMID: 17562362} (antagonist; pIC50 9.0; human; PMID 17562362)